Membrane Lipid Metabolism in Escherichia coli DH5[alpha]
Subsystem of iEC1368_DH5a, a genome-scale metabolic model of Escherichia coli DH5[alpha]. It holds 60 reactions and 15 genes.
The model file names no subsystems; reactions are grouped by the subsystem or pathway that their identifiers have in BiGG, VMH, KEGG or MetaCyc, so a group may be only a fragment of its pathway.

- FAD + Stearoyl-CoA (n-C18:0CoA) ⇌ FADH2 + Trans-Octadec-2-enoyl-CoA in the cytosol. Acyl-CoA dehydrogenase (octadecanoyl-CoA), encoded by FadE [locus_4195].
- Octadecenoyl-CoA (n-C18:1CoA) ⇌ Trans-Octadec-2-enoyl-CoA in the cytosol. 3-cis-2-trans-enoyl-CoA isomerase (EC 5.3.3.8), encoded by FadB [locus_3098].
- (S)-3-Hydroxyoctadecanoyl-CoA ⇌ H2O + Trans-Octadec-2-enoyl-CoA in the cytosol. 3-hydroxyacyl-CoA dehydratase (3-hydroxyoctadecanoyl-CoA) (EC 4.2.1.134, 4.2.1.17), encoded by FadB [locus_3098] or FadJ [locus_865].
- Tetradecenoyl-CoA (n-C14:1CoA) ⇌ Trans-Tetradec-2-enoyl-CoA in the cytosol. 3-cis-2-trans-enoyl-CoA isomerase (EC 5.3.3.8), encoded by FadB [locus_3098].
- FAD + Tetradecanoyl-CoA (n-C14:0CoA) ⇌ FADH2 + Trans-Tetradec-2-enoyl-CoA in the cytosol. Acyl-CoA dehydrogenase (tetradecanoyl-CoA) (EC 1.3.99.3, 1.3.8.9, 1.3.99.-, 1.3.3.6, 1.3.8.8, 1.3.8.7), encoded by FadE [locus_4195].
- (S)-3-Hydroxytetradecanoyl-CoA ⇌ H2O + Trans-Tetradec-2-enoyl-CoA in the cytosol. 3-hydroxyacyl-CoA dehydratase (3-hydroxytetradecanoyl-CoA) (EC 4.2.1.17, 4.2.1.74), encoded by FadB [locus_3098] or FadJ [locus_865].
- Hexadecenoyl-CoA (n-C16:1CoA) ⇌ Trans-Hexadec-2-enoyl-CoA in the cytosol. 3-cis-2-trans-enoyl-CoA isomerase (EC 5.3.3.8), encoded by FadB [locus_3098].
- FAD + Palmitoyl-CoA (n-C16:0CoA) ⇌ FADH2 + Trans-Hexadec-2-enoyl-CoA in the cytosol. Acyl-CoA dehydrogenase (hexadecanoyl-CoA) (EC 1.3.99.3, 1.3.8.9, 1.3.99.-, 1.3.3.6, 1.3.8.8, 1.3.8.7), encoded by FadE [locus_4195].
- (S)-3-Hydroxyhexadecanoyl-CoA ⇌ H2O + Trans-Hexadec-2-enoyl-CoA in the cytosol. 3-hydroxyacyl-CoA dehydratase (3-hydroxyhexadecanoyl-CoA) (EC 4.2.1.17, 4.2.1.74), encoded by FadB [locus_3098] or FadJ [locus_865].
- Hexadecenoyl-CoA (n-C16:1CoA) → Trans-Hexadec-2-enoyl-CoA in the cytosol. 3-cis-2-trans-enoyl-CoA isomerase (EC 5.3.3.8), encoded by FadB [locus_3098].
- Octadecenoyl-CoA (n-C18:1CoA) → Trans-Octadec-2-enoyl-CoA in the cytosol. 3-cis-2-trans-enoyl-CoA isomerase (EC 5.3.3.8), encoded by FadB [locus_3098].
- Tetradecenoyl-CoA (n-C14:1CoA) → Trans-Tetradec-2-enoyl-CoA in the cytosol. 3-cis-2-trans-enoyl-CoA isomerase (EC 5.3.3.8), encoded by FadB [locus_3098].
- Acetyl-CoA + Dodecanoyl-CoA (n-C12:0CoA) ⇌ 3-Oxotetradecanoyl-CoA + CoA in the cytosol. Acetyl-CoA C-acyltransferase (dodecanoyl-CoA) (r) (EC 2.3.1.9, 2.3.1.16), encoded by FadI [locus_864] or FadA [locus_3099].
- 3-Oxotetradecanoyl-CoA + H+ + NADH ⇌ (S)-3-Hydroxytetradecanoyl-CoA + NAD+ in the cytosol. 3-hydroxyacyl-CoA dehydrogenase (3-oxotetradecanoyl-CoA) (EC 1.1.1.35, 1.1.1.211), encoded by FadB [locus_3098] or FadJ [locus_865].
- (S)-3-Hydroxytetradecanoyl-CoA + NAD+ → 3-Oxotetradecanoyl-CoA + H+ + NADH in the cytosol. 3-hydroxyacyl-CoA dehydrogenase (3-oxotetradecanoyl-CoA) (EC 1.1.1.35, 1.1.1.211), encoded by FadB [locus_3098] or FadJ [locus_865].
- 3-Oxotetradecanoyl-CoA + CoA → Acetyl-CoA + Dodecanoyl-CoA (n-C12:0CoA) in the cytosol. 3-ketoacyl-CoA thiolase, encoded by FadA [locus_3099] or FadI [locus_864].
- Acetyl-CoA + Tetradecanoyl-CoA (n-C14:0CoA) ⇌ 3-Oxohexadecanoyl-CoA + CoA in the cytosol. Acetyl-CoA C-acyltransferase (tetradecanoyl-CoA) (r) (EC 2.3.1.9, 2.3.1.16, 2.3.1.155), encoded by FadI [locus_864] or FadA [locus_3099].
- 3-Oxohexadecanoyl-CoA + H+ + NADH ⇌ (S)-3-Hydroxyhexadecanoyl-CoA + NAD+ in the cytosol. 3-hydroxyacyl-CoA dehydrogenase (3-oxohexadecanoyl-CoA) (EC 1.1.1.35, 1.1.1.211), encoded by FadB [locus_3098] or FadJ [locus_865].
- (S)-3-Hydroxyhexadecanoyl-CoA + NAD+ → 3-Oxohexadecanoyl-CoA + H+ + NADH in the cytosol. 3-hydroxyacyl-CoA dehydrogenase (3-oxohexadecanoyl-CoA) (EC 1.1.1.35, 1.1.1.211), encoded by FadB [locus_3098] or FadJ [locus_865].
- 3-Oxohexadecanoyl-CoA + CoA → Acetyl-CoA + Tetradecanoyl-CoA (n-C14:0CoA) in the cytosol. 3-ketoacyl-CoA thiolase, encoded by FadA [locus_3099] or FadI [locus_864].
- 3-Oxooctadecanoyl-CoA + CoA ⇌ Acetyl-CoA + Palmitoyl-CoA (n-C16:0CoA) in the cytosol. Acetyl-CoA acyltransferase (hexadecanoyl-CoA), (r), encoded by FadI [locus_864] or FadA [locus_3099].
- Acetyl-CoA + ATP + Bicarbonate → ADP + H+ + Malonyl CoA + Phosphate in the cytosol. Acetyl-CoA carboxylase (EC 6.4.1.2), encoded by AccA [locus_1447] and AccD [locus_893] and AccB [locus_3600] and AccC [locus_3601].
- Acyl carrier protein + Malonyl CoA ⇌ CoA + Malonyl-[acyl-carrier protein] in the cytosol. Malonyl-CoA-ACP transacylase (EC 2.3.1.85, 2.3.1.86, 2.3.1.0, 2.3.1.39, 2.3.1.-), encoded by AcpP [locus_2771] and FabD [locus_2769].
- Acetyl-ACP + H+ + Malonyl-[acyl-carrier protein] → Acyl carrier protein + Acetoacetyl-ACP + CO2 in the cytosol. Beta-ketoacyl-ACP synthase (EC 2.3.1.180, 2.3.1.85, 2.3.1.86, 2.3.1.179, 2.3.1.-, 2.3.1.41), encoded by FabB [locus_884] or FabF [locus_2772].
- Acyl carrier protein + Acetyl-CoA ⇌ Acetyl-ACP + CoA in the cytosol. Acetyl-CoA ACP transacylase (EC 2.3.1.180, 2.3.1.85, 2.3.1.86, 2.3.1.179, 2.3.1.-, 2.3.1.38, 2.3.1.41), encoded by AcpP [locus_2771] and FabH [locus_2768].
- Acetyl-CoA + H+ + Malonyl-[acyl-carrier protein] → Acetoacetyl-ACP + CO2 + CoA in the cytosol. Beta-ketoacyl-ACP synthase (2) (EC 2.3.1.180), encoded by FabH [locus_2768].
- H+ + Malonyl-[acyl-carrier protein] → Acetyl-ACP + CO2 in the cytosol. Malonyl-ACP decarboxylase (EC 4.1.1.87), encoded by FabB [locus_884].
- 2 Acetyl-CoA ⇌ Acetoacetyl-CoA + CoA in the cytosol. Acetyl-CoA C-acetyltransferase (EC 2.3.1.9), encoded by AtoB [locus_991] or FadI [locus_864] or FadA [locus_3099].
- Acetoacetyl-CoA + H+ + NADH ⇌ (S)-3-Hydroxybutanoyl-CoA + NAD+ in the cytosol. 3-hydroxyacyl-CoA dehydrogenase (acetoacetyl-CoA) (EC 1.1.1.35), encoded by FadB [locus_3098] or FadJ [locus_865].
- (S)-3-Hydroxybutanoyl-CoA ⇌ Crotonoyl-CoA + H2O in the cytosol. 3-hydroxyacyl-CoA dehydratase (3-hydroxybutanoyl-CoA) (EC 4.2.1.150, 4.2.1.17, 4.2.1.55), encoded by FadB [locus_3098] or FadJ [locus_865].
- Butanoyl-CoA + FAD ⇌ Crotonoyl-CoA + FADH2 in the cytosol. Acyl-CoA dehydrogenase (butanoyl-CoA) (EC 1.3.99.3, 1.3.8.1, 1.3.99.-, 1.3.3.6, 1.3.8.7), encoded by FadE [locus_4195].
- (S)-3-Hydroxybutanoyl-CoA + NAD+ → Acetoacetyl-CoA + H+ + NADH in the cytosol. 3-hydroxyacyl-CoA dehydrogenase (acetoacetyl-CoA) (EC 1.1.1.35), encoded by FadB [locus_3098] or FadJ [locus_865].
- Acetoacetyl-CoA + CoA → 2 Acetyl-CoA in the cytosol. 3-ketoacyl-CoA thiolase (EC 2.3.1.9), encoded by FadI [locus_864] or FadA [locus_3099].
- Acetyl-CoA + Butanoyl-CoA ⇌ 3-Oxohexanoyl-CoA + CoA in the cytosol. Acetyl-CoA C-acyltransferase (butanoyl-CoA) (r) (EC 2.3.1.9, 2.3.1.16), encoded by FadI [locus_864] or FadA [locus_3099].
- 3-Oxohexanoyl-CoA + H+ + NADH ⇌ (S)-3-Hydroxyhexanoyl-CoA + NAD+ in the cytosol. 3-hydroxyacyl-CoA dehydrogenase (3-oxohexanoyl-CoA) (EC 1.1.1.35, 1.1.1.211), encoded by FadB [locus_3098] or FadJ [locus_865].
- (S)-3-Hydroxyhexanoyl-CoA ⇌ H2O + Trans-Hex-2-enoyl-CoA in the cytosol. 3-hydroxyacyl-CoA dehydratase (3-hydroxyhexanoyl-CoA) (EC 4.2.1.17, 4.2.1.74), encoded by FadB [locus_3098] or FadJ [locus_865].
- FAD + Hexanoyl-CoA (n-C6:0CoA) ⇌ FADH2 + Trans-Hex-2-enoyl-CoA in the cytosol. Acyl-CoA dehydrogenase (hexanoyl-CoA) (EC 1.3.99.3), encoded by FadE [locus_4195].
- (S)-3-Hydroxyhexanoyl-CoA + NAD+ → 3-Oxohexanoyl-CoA + H+ + NADH in the cytosol. 3-hydroxyacyl-CoA dehydrogenase (3-oxohexanoyl-CoA) (EC 1.1.1.35, 1.1.1.211), encoded by FadB [locus_3098] or FadJ [locus_865].
- 3-Oxohexanoyl-CoA + CoA → Acetyl-CoA + Butanoyl-CoA in the cytosol. 3-ketoacyl-CoA thiolase, encoded by FadA [locus_3099] or FadI [locus_864].
- Acetyl-CoA + Hexanoyl-CoA (n-C6:0CoA) ⇌ 3-Oxooctanoyl-CoA + CoA in the cytosol. Acetyl-CoA C-acyltransferase (hexanoyl-CoA) (r) (EC 2.3.1.9), encoded by FadI [locus_864] or FadA [locus_3099].
- 3-Oxooctanoyl-CoA + H+ + NADH ⇌ (S)-3-Hydroxyoctanoyl-CoA + NAD+ in the cytosol. 3-hydroxyacyl-CoA dehydrogenase (3-oxooctanoyl-CoA) (EC 1.1.1.35, 1.1.1.211), encoded by FadB [locus_3098] or FadJ [locus_865].
- (S)-3-Hydroxyoctanoyl-CoA ⇌ H2O + Trans-Oct-2-enoyl-CoA in the cytosol. 3-hydroxyacyl-CoA dehydratase (3-hydroxyoctanoyl-CoA) (EC 4.2.1.17, 4.2.1.74), encoded by FadB [locus_3098] or FadJ [locus_865].
- FAD + Octanoyl-CoA (n-C8:0CoA) ⇌ FADH2 + Trans-Oct-2-enoyl-CoA in the cytosol. Acyl-CoA dehydrogenase (octanoyl-CoA) (EC 1.3.99.3, 1.3.99.-, 1.3.3.6, 1.3.8.8, 1.3.8.7), encoded by FadE [locus_4195].
- (S)-3-Hydroxyoctanoyl-CoA + NAD+ → 3-Oxooctanoyl-CoA + H+ + NADH in the cytosol. 3-hydroxyacyl-CoA dehydrogenase (3-oxooctanoyl-CoA) (EC 1.1.1.35, 1.1.1.211), encoded by FadJ [locus_865] or FadB [locus_3098].
- 3-Oxooctanoyl-CoA + CoA → Acetyl-CoA + Hexanoyl-CoA (n-C6:0CoA) in the cytosol. 3-ketoacyl-CoA thiolase, encoded by FadI [locus_864] or FadA [locus_3099].
- Acetyl-CoA + Octanoyl-CoA (n-C8:0CoA) ⇌ 3-Oxodecanoyl-CoA + CoA in the cytosol. Acetyl-CoA C-acyltransferase (octanoyl-CoA) (r) (EC 2.3.1.9, 2.3.1.16), encoded by FadI [locus_864] or FadA [locus_3099].
- 3-Oxodecanoyl-CoA + H+ + NADH ⇌ (S)-3-Hydroxydecanoyl-CoA + NAD+ in the cytosol. 3-hydroxyacyl-CoA dehydrogenase (3-oxodecanoyl-CoA) (EC 1.1.1.35, 1.1.1.211), encoded by FadB [locus_3098] or FadJ [locus_865].
- (S)-3-Hydroxydecanoyl-CoA ⇌ Trans-Dec-2-enoyl-CoA + H2O in the cytosol. 3-hydroxyacyl-CoA dehydratase (3-hydroxydecanoyl-CoA) (EC 4.2.1.17, 4.2.1.74), encoded by FadB [locus_3098] or FadJ [locus_865].
- Decanoyl-CoA (n-C10:0CoA) + FAD ⇌ Trans-Dec-2-enoyl-CoA + FADH2 in the cytosol. Acyl-CoA dehydrogenase (decanoyl-CoA) (EC 1.3.99.3), encoded by FadE [locus_4195].
- (S)-3-Hydroxydecanoyl-CoA + NAD+ → 3-Oxodecanoyl-CoA + H+ + NADH in the cytosol. 3-hydroxyacyl-CoA dehydrogenase (3-oxodecanoyl-CoA) (EC 1.1.1.35, 1.1.1.211), encoded by FadB [locus_3098] or FadJ [locus_865].
- 3-Oxodecanoyl-CoA + CoA → Acetyl-CoA + Octanoyl-CoA (n-C8:0CoA) in the cytosol. 3-ketoacyl-CoA thiolase, encoded by FadI [locus_864] or FadA [locus_3099].
- Acetyl-CoA + Decanoyl-CoA (n-C10:0CoA) ⇌ 3-Oxododecanoyl-CoA + CoA in the cytosol. Acetyl-CoA C-acyltransferase (decanoyl-CoA) (r) (EC 2.3.1.9), encoded by FadI [locus_864] or FadA [locus_3099].
- 3-Oxododecanoyl-CoA + H+ + NADH ⇌ (S)-3-Hydroxydodecanoyl-CoA + NAD+ in the cytosol. 3-hydroxyacyl-CoA dehydrogenase (3-oxododecanoyl-CoA) (EC 1.1.1.35, 1.1.1.211), encoded by FadB [locus_3098] or FadJ [locus_865].
- (S)-3-Hydroxydodecanoyl-CoA ⇌ Trans-Dodec-2-enoyl-CoA + H2O in the cytosol. 3-hydroxyacyl-CoA dehydratase (3-hydroxydodecanoyl-CoA) (EC 4.2.1.17, 4.2.1.74), encoded by FadB [locus_3098] or FadJ [locus_865].
- Dodecanoyl-CoA (n-C12:0CoA) + FAD ⇌ Trans-Dodec-2-enoyl-CoA + FADH2 in the cytosol. Acyl-CoA dehydrogenase (dodecanoyl-CoA) (EC 1.3.99.3, 1.3.99.-, 1.3.3.6, 1.3.8.8, 1.3.8.7), encoded by FadE [locus_4195].
- (S)-3-Hydroxydodecanoyl-CoA + NAD+ → 3-Oxododecanoyl-CoA + H+ + NADH in the cytosol. 3-hydroxyacyl-CoA dehydrogenase (3-oxododecanoyl-CoA) (EC 1.1.1.35, 1.1.1.211), encoded by FadB [locus_3098] or FadJ [locus_865].
- 3-Oxododecanoyl-CoA + CoA → Acetyl-CoA + Decanoyl-CoA (n-C10:0CoA) in the cytosol. 3-ketoacyl-CoA thiolase, encoded by FadI [locus_864] or FadA [locus_3099].
- 3-Oxooctadecanoyl-CoA + H+ + NADH ⇌ (S)-3-Hydroxyoctadecanoyl-CoA + NAD+ in the cytosol. 3-hydroxyacyl-CoA dehydrogenase (3-oxooctadecanoyl-CoA), peroxisomal (EC 1.1.1.35), encoded by FadB [locus_3098] or FadJ [locus_865].
- (S)-3-Hydroxyoctadecanoyl-CoA + NAD+ → 3-Oxooctadecanoyl-CoA + H+ + NADH in the cytosol. 3-hydroxyacyl-CoA dehydrogenase (3-oxooctadecanoyl-CoA) (EC 1.1.1.35), encoded by FadB [locus_3098] or FadJ [locus_865].
- 3-Oxooctadecanoyl-CoA + CoA → Acetyl-CoA + Palmitoyl-CoA (n-C16:0CoA) in the cytosol. Acetyl-CoA acyltransferase (hexadecanoyl-CoA), (r), encoded by FadA [locus_3099] or FadI [locus_864].